Operon: Maltodextrins and Maltose Transport II (SMP0002249, PW002317)

Organism: Escherichia coli
Category: Protein Pathway / Gene Regulatory; Transport/Degradation; Cellular Response

Steps
1. CRP-cAMP DNA-binding transcriptional dual regulator (crp) => CRP-cAMP DNA-binding transcriptional dual regulator (crp) (the change is not specified)
2. RNA polymerase sigma 70 (rpoC, rpoB, rpoA, rpoD) => RNA polymerase sigma 70 (rpoC, rpoB, rpoA, rpoD) (the change is not specified)
3. RNA polymerase sigma 70 (rpoC, rpoB, rpoA, rpoD) => Promoter + RNA polymerase sigma 70 (rpoC, rpoB, rpoA, rpoD)

Proteins
DNA-directed RNA polymerase subunit beta (rpoB, P0A8V2); DNA-directed RNA polymerase subunit beta' (rpoC, P0A8T7); cAMP-activated global transcriptional regulator CRP (crp, P0ACJ8); RNA polymerase, sigma 70 (sigma D) factor (rpoD, P00579); DNA-directed RNA polymerase subunit alpha (rpoA, P0A7Z4)

Description
The maltodextrins and maltose transport operon consist of the genes malE, malF, malG. This operon's transcription is activated by Fis DNA-binding transcriptional dual regulator)binding to either 52 or -116. Transcription can also be activated by MalT-Maltotriose-ATP DNA-binding transcriptional activator binding to -41.5, -51.5, -197.5, -207.5, or -231.5. Transcription can also be activated by CRP-cAMP DNA-binding transcriptional dual regulator binding to -76.5, -105.5, -139.5, or -171.5. The repression of transcription of this operon regulated by CreB-Phosphorylated DNA-binding transcriptional regulator binding to 18.5

References
PMID 11350954, PMID 6417341, PMID 9529892, PMID 17768236, PMID 2836810, PMID 14529615, PMID 1569008, PMID 2664421, PMID 2538630, PMID 11013224, PMID 2016744, PMID 9000616, PMID 1824723, PMID 6266829, PMID 8265357, PMID 9278503, PMID 6379605, PMID 2235479, PMID 323055, PMID 6287430, PMID 6278450